Reaction: beta-D-fructose 2-phosphate + phosphate = beta-D-fructose 2,6-bisphosphate + H2O
Mass and charge balanced.

The same reaction in each source database:
- KEGG: beta-D-Fructose 2,6-bisphosphate + H2O <=> beta-D-Fructose 2-phosphate + Orthophosphate
- MetaCyc: beta-D-fructose 2,6-bisphosphate + H2O => beta-D-fructose-2-phosphate + phosphate
- Rhea: beta-D-fructose 2,6-bisphosphate + H2O = beta-D-fructose 2-phosphate + phosphate
- ModelSEED: H2O + D-Fructose 2,6-bisphosphate = Phosphate + beta-D-Fructose 2-phosphate

Names: D-fructose-2,6-bisphosphate 6-phosphohydrolase; D-Fructose-2,6-bisphosphate 6-phosphohydrolase; R02730; beta-D-fructose-2,6-bisphosphate 6-phosphohydrolase; fructose 2,6-bisphosphate-6-phosphohydrolase; fructose-2,6-bisphosphate 6-phosphatase; fructose-2,6-bisphosphate 6-phosphohydrolase
EC numbers: 3.1.3.54 (fructose-2,6-bisphosphate 6-phosphatase)
Source identifiers: KEGG R02730, MetaCyc 3.1.3.54-RXN, Rhea 13333, ModelSEED rxn01969
MetaNetX MNXR107698
